MntR regulon
Lactobacillus rhamnosus GG, RegPrecise 3

Biological process: Manganese homeostasis
Effector: Manganese ion, (Mn2+)
Regulator family: DtxR
Regulator locus tag: LGG_00759
Regulog: MntR - Lactobacillaceae
Regulator type: Transcription factor
Regulation mode: repressor
Size: 4 genes in 2 operons
Method: comparative genomics reconstruction; positions are relative to the first gene's start codon

Regulated operons:
Operon mntC-mntB-mntA
  Site: GAATTAGGTCACCCTAAAAT at -31 (score 5.6)
  mntC (LGG_02421): Manganese ABC transporter, permease protein
  mntB (LGG_02420): Manganese ABC transporter, ATP-binding protein
  mntA (LGG_02419): Manganese ABC transporter, substrate-binding protein
Operon mntH
  Site: AAGTTAGGGAGACCTAAAAG at -72 (score 6.4)
  mntH (LGG_02411): Manganese transport protein MntH
